Relations of Homo sapiens QPRT in Comparative Toxicogenomics Database, through Pathway Commons
Pathway Commons computed the links between genes from records about chemicals. Many just mean that two genes share a chemical or a treatment in the cited papers.

QPRT has its expression controlled by FGF2 [PMID 37664457].
QPRT is affected by 17beta-estradiol [PMID 31614463]; 4-\{[(5,5,8,8-tetramethyl-5,6,7,8-tetrahydronaphthalen-2-yl)carbonyl]amino\}benzoic acid [PMID 16982809]; Bisphenol B [PMID 34186270]; Lactic Acid [PMID 30851411]; N(alpha)-methyl-L-tryptophan [PMID 31054353]; Resveratrol [PMID 22349766, 23557933]; Rosiglitazone [PMID 16982809]; acrylamide [PMID 32763439]; aflatoxin B1 [PMID 20106945]; all-trans-retinoic acid [PMID 23830798]; aristolochic acid A [PMID 33212167]; avobenzone [PMID 31016361]; benzo[a]pyrene [PMID 19770486, 27901495, 32234424]; beta-naphthoflavone [PMID 32858204]; bisphenol A [PMID 29275510, 30903817, 33221593, 34585602, 37567409]; bisphenol F [PMID 34186270]; cisplatin [PMID 27392435]; copper(II) sulfate [PMID 19549813]; cyclosporin A [PMID 19770486, 20106945, 25562108]; cytarabine [PMID 21198554]; dimethylarsinous acid [PMID 23487506]; entinostat [PMID 27188386]; formaldehyde [PMID 23649840]; ivermectin [PMID 32959892]; methylarsonous acid [PMID 23487506].
QPRT is affected by methylmercury chloride [PMID 23179753, 27188386]; nickel atom [PMID 24768652, 25583101]; paracetamol [PMID 29067470]; poly(ethylene glycol) [PMID 24888373]; silicon dioxide [PMID 25895662]; thimerosal [PMID 27188386]; urethane [PMID 28818685]; valproic acid [PMID 17292431, 25979313, 28001369, 29154799].